Receptor: Rarg+Rxrg+Crabp2
Organism: Mus musculus

Ligands in cell-cell communication lists:
1. RA (made or released through Aldh1a1+Aldh1a7): listed by CellChatDB v2; RA signalling; non-protein signaling
2. RA (made or released through Aldh1a2): listed by CellChatDB v2; RA signalling; non-protein signaling
3. RA (made or released through Aldh1a3): listed by CellChatDB v2; RA signalling; non-protein signaling